# CD83
Type: protein
Organism: Homo sapiens
Identifier: Q01151
Protein name: CD83 antigen

Curated causal relations that act on it:
1. NfKb-p65/p50 (complex: NFKB1, RELA) increases the expression of CD83 by transcriptional regulation (indirect).
  Evidence (PMID 19164127; Homo sapiens): We found that upon TLR7 and TLR8 activation, JNK and NF-kappaB positively regulated the expression of CCR7, CD86, CD83, and CD40 and the production of IL-6 and IL-12p40.
2. RNF128 (E3 ubiquitin-protein ligase RNF128) destabilizes CD83 by polyubiquitination at Lys177 (SIFPDFSkAGMERAF), Lys192 (LPVTSPNkHLGLVTP).
  Evidence (PMID 19542455; Homo sapiens, HEK-293 cell): In this study, we show that GRAIL can down-modulate the expression of CD83 (previously described as a cell surface marker for mature dendritic cells) on CD4 T cells. GRAIL-mediated down-modulation of CD83 is dependent on an intact GRAIL extracellular protease-associated domain and an enzymatically active cytosolic RING domain, and proceeds via the ubiquitin-dependent 26S proteosome pathway. Ubiquitin modification of lysine residues K168 and K183, but not K192, in the cytoplasmic domain of CD83 was shown to be necessary for GRAIL-mediated degradation of CD83.